Organism: Homo sapiens
EC: 3.2.2.6
Specific function: Receptor for IL1A, IL1B and IL1RN. After binding to interleukin-1 associates with the coreceptor IL1RAP to form the high affinity interleukin-1 receptor complex which mediates interleukin-1-dependent activation of NF-kappa-B, MAPK and other pathways. Signaling involves the recruitment of adapter molecules such as TOLLIP, MYD88, and IRAK1 or IRAK2 via the respective TIR domains of the receptor/coreceptor subunits. Binds ligands with comparable affinity and binding of antagonist IL1RN prevents association with IL1RAP to form a signaling complex. Involved in IL1B-mediated costimulation of IFNG production from T-helper 1 (Th1) cells (PubMed:10653850).
Domains: TIR (PF01582), Ig_2 (PF13895), Ig_6 (PF18452)

Pathways:
Amoebiasis (map05146); Cytokine-cytokine receptor interaction (map04060); Fluid shear stress and atherosclerosis (map05418); Hematopoietic cell lineage (map04640); Human cytomegalovirus infection (map05163); Human T-cell leukemia virus 1 infection (map05166); Inflammatory mediator regulation of TRP channels (map04750); MAPK signaling pathway (map04010); NF-kappa B signaling pathway (map04064); Osteoclast differentiation (map04380); Pathogenic Escherichia coli infection (map05130); Shigellosis (map05131); Th17 cell differentiation (map04659)

Gene Ontology:
Biological process: immune response; response to interleukin-1; positive regulation of interferon-gamma production; cytokine-mediated signaling pathway; cell surface receptor signaling pathway; interleukin-1-mediated signaling pathway; positive regulation of T-helper 1 cell cytokine production; regulation of inflammatory response; positive regulation of interleukin-1-mediated signaling pathway; inflammatory response; positive regulation of neutrophil extravasation
Cellular component: plasma membrane; membrane; integral to plasma membrane; extracellular region; external side of plasma membrane
Molecular function: protease binding; interleukin-1 binding; platelet-derived growth factor receptor binding; transmembrane signaling receptor activity; NAD(P)+ nucleosidase activity; NAD+ nucleotidase, cyclic ADP-ribose generating; interleukin-1, type I, activating receptor activity; interleukin-1 receptor activity

References:
PMID 15815621, PMID 15489334, PMID 9062193, PMID 9062194, PMID 10653850, PMID 9371760, PMID 2532321, PMID 2530587, PMID 8142597, PMID 7989776, PMID 9821957, PMID 10671496, PMID 10903327

Protein: Interleukin-1 receptor type 1 (gene IL1R1, UniProt P14778, HMDBP12410); also called IL-1R-1, IL-1RT-1, IL-1RT1, CD121 antigen-like family member A, Interleukin-1 receptor alpha, Interleukin-1 receptor type I, p80, IL-1R-alpha